Pathway figure: Conceptualized overview of the association between inflammation and angiogenesis
Paper: Influence of Inflammatory Disease on the Pathophysiology of Moyamoya Disease and Quasi-moyamoya Disease. Takeshi MIKAMI, et al. Neurol Med Chir (Tokyo). 2019 Oct;59(10):361-370. PMC6796064, F1
Possible Homo sapiens genes, matched automatically to the figure's text: HGF, IFNG, IGF1, CRABP1, CTNNB1, RNF213

Caption: Conceptualized overview of the association between inflammation and angiogenesis. The regulatory roles of RNF213, pro-inflammatory cytokines, anti-inflammatory cytokines, PI3K/Akt pathway, HIF-1/NF-κB pathway, Wnt/β-catenin pathway, caveolin-1/ERK pathway, and angiogenic mediators are shown. Two major pathways are conceptualized: (1) anti-inflammatory cytokine pathway, and (2) pro-inflammatory cytokines pathway with RNF213.
